Quantitative analysis of transcriptional levels of genes in the xylose metabolic pathway and the central carbon metabolism pathway
Heterologous xylose isomerase pathway and evolutionary engineering improve xylose utilization in Saccharomyces cerevisiae. Xin Qi, et al. Front Microbiol. 2015;6:1165. PMC4612707, FIGURE 5

Quantitative analysis of transcriptional levels of genes in the xylose metabolic pathway and the central carbon metabolism pathway. Cells of SyBE002 and SyBE003 were cultivated at 20 g/L xylose and harvested after 18 h of fermentation for transcriptional analysis. The name of each gene is shown on the left side of the boxes. The values on the right side of the boxes indicate the ratios of transcriptional levels in SyBE003 to those in SyBE002.

Text mining of the figure suggests these Homo sapiens genes: FBP1, TAL1, TPI1, PGK1, ENO1, ENO2, PCK1, PDA1, SQSTM1, ACO1, IDH1, MDH1, MAL
